2-aminoethylphosphonate degradation III

Source: MetaCyc pathway diagram

Processes:
1. 2-oxoglutarate + (2-aminoethyl)phosphonate + O2 => CO2 + succinate + (2-amino-1-hydroxyethyl)phosphonate
   catalysed by: PhnY
2. (2-amino-1-hydroxyethyl)phosphonate + O2 => gly + 2 H+ + phosphate
   catalysed by: PhnZ

Identifier: PWY-7447
